Pathway figure: Interaction network of the let-7 family targeting the IGF family members generated from HMDD version 3
Paper: Downregulation of the let-7 family of microRNAs may promote insulin receptor/insulin-like growth factor signalling pathways in pancreatic ductal adenocarcinoma. Ekene Emmanuel Nweke, et al. Oncol Lett. 2020 Sep;20(3):2613-2620. PMC7400736, F3
Candidate Homo sapiens genes, from OCR of the figure and alias matching: BCL2, ACTA1, SOD2, IGF1, CRX, EDN1, MPL, EPHA4, MDM4, MYBPC3, MDM2, CCNG1, ARG2, IL13, CASP3, CCND1, CDKN1A, IKZF3, IGF1R, IGF2, ARID1A, AP1S1, KRAS, DUSP6, TES, FXN, EN1, BCL2L1, F2R, BTG1

Caption: Interaction network of the let-7 family targeting the IGF family members generated from HMDD version 3. Red circles (added with Microsoft PowerPoint v2013) indicate members of the IGF signaling pathway. The broken red lines indicate downregulation. Red and blue nodes are microRNAs and genes, respectively. IGF1R, type 1 insulin-like growth factor receptor; IGF, insulin-like growth factor; ARID1A, AT-rich interaction domain 1A; BCL2L1, BCL2 like 1; EDN1, endothelin 1; MDM4, MDM4 regulator of p53; MAP2K7, mitogen-activated protein kinase kinase 7; CCND1, cyclin D1; IKZF3, IKAROS family zinc finger 3; IL13, interleukin 13; MYBPC3, myosin binding protein C3; EPHA4, EPH receptor A4; CRX, cone-rod homeobox; ACTA1, actin α1 skeletal muscle; SOD2, superoxide dismutase 2; BCL2, BCL2 apoptosis regulator; CDK6, cyclin dependent kinase 6; SIK1, salt inducible kinase 1; THBS1, thrombospondin 1; CCNG1, cyclin G1; ARG2, arginase 2; CDKN1A, cyclin dependent kinase inhibitor 1A; AP1S1, adaptor related protein complex 1 subunit σ1; DUSP6, dual specificity phosphatase 6; TES, testin LIM domain protein; F2R, coagulation factor II thrombin receptor; BTG1, BTG anti-proliferation factor 1; FXN, frataxin; KRAS, KRAS proto-oncogene; MYC, MYC proto-oncogene; CASP3, caspase 3; MDM2, MDM2 proto-oncogene; IFNLR1, interferon λ receptor 1; VCL, vinculin; MPL, MPL proto-oncogene; EPHA4, EPH receptor A4; hsa, Homo sapiens.
